DHX8: pathway-derived functional interactions
Reactome functional interaction network. Organism: Homo sapiens.

DHX8 acts on [catalysis, same complex, shared input] C9ORF78, LENG1, NKAP.
DHX8 acts on [catalysis, shared input] CWF19L2, GCFC2, TFIP11.
DHX8 acts on and is acted on by [catalysis, same complex, shared input] DHX15.
DHX8 is acted on by [catalysis, same complex, shared input] ACIN1, ALYREF, AQR, BCAS2, BUD31, CASC3, CCDC12, CDC40, CDC5L, CHERP, CRNKL1, CTNNBL1, CWC15, CWC22, DDX39B, DDX46, DDX5, EFTUD2, EIF4A3, FUS, GTF2F1, GTF2F2, HNRNPA1, HNRNPA2B1, HNRNPA3, HNRNPC, HNRNPD, HNRNPF, HNRNPH1, HNRNPH2, HNRNPK, HNRNPL, HNRNPM, HNRNPR, HNRNPU, HSPA8, ISY1, MAGOH, MAGOHB, MTREX, NCBP1, NCBP2, PCBP1, PCBP2, PHF5A, PLRG1, PNN, POLR2A, POLR2B, POLR2C, POLR2D, POLR2E, POLR2F, POLR2G, POLR2H, POLR2I, POLR2J, POLR2K, POLR2L, PPIE, PPIG, PPIL1, PPIL2, PPIL3, PPIL4, PPWD1, PQBP1, PRCC, PRPF19, PRPF8, PTBP1, PUF60, RBM10, RBM17, RBM22, RBM8A, RBMX, RNPS1, SAP18, SMNDC1, SNRNP200, SNRNP40, SNRPA1, SNRPB, SNRPB2, SNRPD1, SNRPD2, SNRPD3, SNRPE, SNRPF, SNRPG, SNRPN, SNW1, SRRM1, SRRM2, SRRT, SRSF1, SRSF10, SRSF11, SRSF12, SRSF2, SRSF3, SRSF4, SRSF5, SRSF6, SRSF7, SRSF8, SRSF9, SYF2, TRA2B, U2SURP, UPF3B, WBP11, XAB2, YBX1, ZNF830.
DHX8 is acted on by [catalysis, shared input] CWC25, DHX35, DHX38, GPATCH1, NSRP1, WDR70, YJU2.
DHX8 is functionally linked, without direction, to [same complex, shared input] CACTIN, DDX41, FAM32A, FAM50A, PRKRIP1, PRPF18, SDE2, SLU7, STEEP1.